Reaction: S-(9-deoxy-delta12-PGD2)-glutathione (MNXM1104835) + H(+) (MNXM1) = 9-Deoxy-delta12-PGD2 (MNXM151627) + glutathione (MNXM490899)
Mass and charge balanced.

The same reaction in each source database:
- BiGG: S-(9-deoxy-delta12-PGD2)-glutathione = Reduced glutathione + 9-deoxy-delta12-PGD2
- VMH: Reduced glutathione + 9-deoxy-delta12-PGD2 => S-(9-deoxy-delta12-PGD2)-glutathione

Names: RE3532

Source identifiers: BiGG RE3532C, BiGG RE3532M, BiGG RE3532R, VMH RE3532C, VMH RE3532M, VMH RE3532R
MetaNetX MNXR103950
